Chorismate biosynthesis in Erwinia tasmaniensis (strain DSM 17950 / CFBP 7177 / CIP 109463 / NCPPB 4357 / Et1/99)

Class: Metabolic intermediate biosynthesis

Sub-pathway: chorismate from D-erythrose 4-phosphate and phosphoenolpyruvate
Step 2 of 7: 3-dehydroquinate synthase, gene aroB (ETA_32050), UniProt B2VJW7, EC 4.2.3.4
  7-phospho-2-dehydro-3-deoxy-D-arabino-heptonate = 3-dehydroquinate + phosphate [RHEA:21968]
  Cofactors: Co(2+), Zn(2+), NAD(+)
  Location: Cytoplasm
  Evidence for the pathway: by sequence model
Step 3 of 7: 3-dehydroquinate dehydratase, gene aroQ (ETA_02790), UniProt B2VGX5, EC 4.2.1.10
  3-dehydroquinate = 3-dehydroshikimate + H2O [RHEA:21096]
  Function: Catalyzes a trans-dehydration via an enolate intermediate.
  Evidence for the pathway: by sequence model
Step 4 of 7: Shikimate dehydrogenase (NADP(+)), gene aroE (ETA_31230), UniProt B2VK88, EC 1.1.1.25
  shikimate + NADP(+) = 3-dehydroshikimate + NADPH + H(+) [RHEA:17737]
  Function: Involved in the biosynthesis of the chorismate, which leads to the biosynthesis of aromatic amino acids. Catalyzes the reversible NADPH linked reduction of 3-dehydroshikimate (DHSA) to yield shikimate (SA).
  Evidence for the pathway: by sequence model
Step 5 of 7: Shikimate kinase 1, gene aroK (ETA_32060), UniProt B2VJW8, EC 2.7.1.71
  shikimate + ATP = 3-phosphoshikimate + ADP + H(+) [RHEA:13121]
  Cofactors: Mg(2+)
  Location: Cytoplasm
  Evidence for the pathway: by sequence model
Step 5 of 7: Shikimate kinase 2, gene aroL (ETA_25630), UniProt B2VIT0, EC 2.7.1.71
  shikimate + ATP = 3-phosphoshikimate + ADP + H(+) [RHEA:13121]
  Cofactors: Mg(2+)
  Location: Cytoplasm
  Function: Catalyzes the specific phosphorylation of the 3-hydroxyl group of shikimic acid using ATP as a cosubstrate.
  Evidence for the pathway: by sequence model
Step 6 of 7: 3-phosphoshikimate 1-carboxyvinyltransferase, gene aroA (ETA_21440), UniProt B2VC79, EC 2.5.1.19
  3-phosphoshikimate + phosphoenolpyruvate => 5-O-(1-carboxyvinyl)-3-phosphoshikimate + phosphate [RHEA:21256]
  Location: Cytoplasm
  Evidence for the pathway: by sequence model
Step 7 of 7: Chorismate synthase, gene aroC (ETA_11540), UniProt B2VIY1, EC 4.2.3.5
  5-O-(1-carboxyvinyl)-3-phosphoshikimate = chorismate + phosphate [RHEA:21020]
  Cofactors: FMNH2
  Function: Catalyzes the anti-1,4-elimination of the C-3 phosphate and the C-6 proR hydrogen from 5-enolpyruvylshikimate-3-phosphate (EPSP) to yield chorismate, which is the branch point compound that serves as the starting substrate for the three terminal pathways of aromatic amino acid biosynthesis. This reaction introduces a second double bond into the aromatic ring system.
  Evidence for the pathway: by sequence model
